Pathway figure: PEDF and its roles in physiological and pathological conditions: implication in diabetic and hypoxia-induced angiogenic diseases
Paper: PEDF and its roles in physiological and pathological conditions: implication in diabetic and hypoxia-induced angiogenic diseases. Xuemin He, et al. Clin Sci (Lond). 2015 Jun 1;128(Pt 11):805-823. PMC4557399, Figure 1

Caption: (A) PEDF blocks the survival, proliferation and migration of endothelial cells (ECs). PEDF binds to LRP6, an essential co-receptor of the Wnt/β-catenin pathway, which attenuates β-catenin nuclear translocation and subsequently the expression of angiogenic genes such as VEGF and MMPs. PEDF competes with VEGF for binding to KDR, inhibiting the downstream angiogenic Akt/MAPK and NFAT/c-FLIP pathways. The VEGF/Flt-1 signalling is critical for EC survival. PEDF elicits γ-secretase to cleave Flt-1, resulting in suppressed survival signalling of ECs. PEDF also binds to the β-subunit of F1-ATP synthase and inhibits the production of ATP, which is indispensable for EC angiogenic events. (B) PEDF promotes the apoptosis of ECs. PEDF activates JNKs through LR. Activated JNKs in the cytosol have higher binding affinity to NFATc2, resulting in cytosolic retention and thus less NFAT in the nucleus as a transcription factor that is required to promote the expression of an anti-apoptotic factor c-FLIP. PEDF also binds to LR to activate p38, which leads to activation of PPAR-γ. PEDF also activates PPAR-γ via the mediation of MEK5/Erk5. Activated PPAR-γ then stimulates p53 expression to induce EC apoptosis. NF-κB is another target gene of PPAR-γ. Increased NF-κB is able to up-regulate FasL expression to promote EC apoptosis via the Fas/FasL pathway. Moreover, NF-κB displaces NFAT and binds to the promoter of the c-FLIP gene, resulting in reduced levels of c-FLIP. Interestingly, PEDF also stimulates NF-κB via a PPAR-γ-independent pathway, i.e. by inducing IκB degradation. Red lines represent inhibition of pathways whereas continuous green arrows show activation of pathways. Broken green arrows illustrate activations of pathways whose detailed signalling cascades are currently not fully understood. Erk5, orphan MAPK; UCP-2, uncoupling protein 2.
